Reaction: beta-D-glucosamine (MNXM1105684) + N-acetyl-beta-D-glucosamine 6-phosphate (MNXM1364174) + H(+) (MNXM1) = N'-monoacetylchitobiose-6'-phosphate (MNXM97087) + H2O (WATER)
Mass and charge balanced.
Compounds:
- beta-D-glucosamine (MNXM1105684; chebi:28393), C6H13NO5, charge 0, SMILES N[C@@H]1[C@@H](O)[C@H](O)[C@@H](CO)O[C@H]1O
- N-acetyl-beta-D-glucosamine 6-phosphate (MNXM1364174; chebi:58826), C8H14NO9P, charge -2, SMILES CC(=O)N[C@@H]1[C@@H](O)[C@H](O)[C@@H](COP(=O)([O-])[O-])O[C@H]1O
- H(+) (MNXM1; mnx:PROTON), H, charge 1, SMILES [H+]
- N'-monoacetylchitobiose-6'-phosphate (MNXM97087; chebi:71315), C14H26N2O13P, charge -1, SMILES CC(=O)N[C@H]1[C@H](O[C@H]2[C@H](O)[C@@H]([NH3+])C(O)O[C@@H]2CO)O[C@H](COP(=O)([O-])[O-])[C@@H](O)[C@@H]1O
- H2O (WATER; mnx:WATER), H2O, charge 0, SMILES [H]O[H]

The same reaction in each source database:
- MetaCyc: N-monoacetylchitobiose 6'-phosphate + H2O => N-acetyl-D-glucosamine 6-phosphate + D-glucosamine
- Rhea: N'-monoacetylchitobiose-6'-phosphate + H2O = D-glucosamine + N-acetyl-D-glucosamine 6-phosphate
- ModelSEED: H2O + N-monoacetylchitobiose 6'-phosphate = GLUM + N-Acetyl-D-glucosamine 6-phosphate

Names: 6-phospho-beta-glucosidase
EC numbers: 3.2.1.86 (6-phospho-beta-glucosidase)
Source identifiers: MetaCyc RXN0-7002, Rhea 35087, ModelSEED rxn42471
MetaNetX MNXR123360
